Vasopressin V1b receptor (gene AVPR1B, UniProt P47901, HMDBP01826, locus 1q32); also called AVPR V1b, AVPR V3, Antidiuretic hormone receptor 1b, V1bR, Vasopressin V3 receptor

Organism: Homo sapiens
Location: Cell membrane; Multi-pass membrane protein
General function: Involved in G-protein coupled receptor protein signaling pathway
Specific function: Receptor for arginine vasopressin. The activity of this receptor is mediated by G proteins which activate a phosphatidyl- inositol-calcium second messenger system
Domains: 7tm_1 (PF00001)

Associated metabolites:
Calcium; Vasopressin; Desmopressin (PMID 15613460, 14971638, 18655906); Terlipressin (PMID 17027167, 16720725, 17284170, 16114100, 15993108)

Gene Ontology:
Component: integral to membrane; intrinsic to membrane; membrane part; cell part
Function: peptide receptor activity; peptide receptor activity, g-protein coupled; vasopressin receptor activity; molecular transducer activity; receptor activity; signal transducer activity
Process: signaling; signaling pathway; cell surface receptor linked signaling pathway; g-protein coupled receptor protein signaling pathway

References:
PMID 16710414, PMID 9357056, PMID 9581826, PMID 7929452, PMID 7805841, PMID 10607899, PMID 17909131